(S)-3-acetyloctanal (cpd32674) in ModelSEED biochemistry

formula C10H18O2, charge 0, mass 170.251; SMILES CCCCC[C@@H](CC=O)C(C)=O; InChIKey BMGJNRYEOPZWHH-JTQLQIEISA-N

Synonyms: (3S)-3-acetyloctanal

MetaCyc CPD-16994; ChEBI 82759

Formed in:
- Pyruvate + H+ + (E)-oct-2-enal => CO2 + (S)-3-acetyloctanal (rxn42928)
Consumed in:
- L-Amino-Acids + (S)-3-acetyloctanal <=> H2O + H+ + 2-Oxo acid + 2-methyl-3-pentyl-4,5-dihydro-3H-pyrrole (rxn41676)